Amine ligand-binding receptors

Organism: Homo sapiens
Source: Reactome R-HSA-375280

The class A (rhodopsin-like) GPCRs that bind to classical biogenic amine ligands are annotated here. The amines involved (acetylcholine, adrenaline, noradrenaline, dopamine, serotonin and histamine) can all act as neurotransmitters in humans. The so-called 'trace amines', used when referring to p-tyramine, beta-phenylethylamine, tryptamine and octopamine, can also bind to recently-discovered GPCRs.
Evidence (PubMed): 7938162, 11459929, 15148138, 17897004, 9311023, 17073660

Part of: Class A/1 (Rhodopsin-like receptors)
Child pathways:
- Muscarinic acetylcholine receptors
- Adrenoceptors
- Dopamine receptors
- Serotonin receptors
- Histamine receptors

Steps (the source gives no order):

1. GPR143 binds L-Dopa
Inputs: GPR143 [plasma membrane] + Dopa [extracellular region]
Outputs: GPR143:L-Dopa [plasma membrane]
GPR143, also known as Ocular albinism 1 (OA1) binds L-dopamine (L-Dopa) (Lopez et al. 2008, Hiroshima et al. 2014), the precursor to the neurotransmitters dopamine, norepinephrine (noradrenaline), and epinephrine (adrenaline) collectively known as catecholamines. L-Dopa is in intermediate of melanin biosynthesis (Aroca et al. 1993, Roffler-Tarlov et al. 2013). GPR143 is present on the apical cell surface of retinal pigment epithelial cells (Lopez et al. 2008).
GPR143 can associate with several Galpha subunits, Gbeta and arrestin (Schiaffino & Tacchetti 2005, Innamorati et al. 2006). Its signalling is pertussis toxin sensitive and therefore likely to be mediated by Gq (Lopez et al. 2008).
Where:
  Dopa = L-dopa zwitterion
  GPR143:L-Dopa = complex of GPR143, Dopa
Evidence (PubMed): 24117106, 16524428, 16029416, 18828673, 23526936, 7902353

2. Trace amine-associated receptors can bind trace amines
Inputs: PEA [extracellular region] + Trace amine-associated receptor [plasma membrane]
Outputs: Trace amine-associated receptor:PEA [plasma membrane]
Trace amines, such as para-tyramine, beta-phenylethylamine (beta-PEA) and tryptamine are endogenous sympathomimetics. They are related to classical biogenic amines such as histamine, serotonin and catecholamines. The trace amine receptor TAR1 was identified in rat (Borowsky et al. 2001; Bunzow et al. 2001) and recognized to be a member of a family of trace amine-associated receptors (TAARs). Humans have seven subtypes plus a number of pseudogenes (TAAR1,2,3,5,6,8 and 9). Only one of these has been demonstrated to respond to trace amines, TAAR1. These receptors mediate their actions by coupling with the G protein alpha-s subtype, which activates adenylate cyclase and elevates cellular cAMP levels. Beta-PEA is the trace amine used as an example in this annotation.
Where:
  PEA = 2-phenylethylamine
  Trace amine-associated receptor = any of TAAR1, TAAR2, TAAR3 (TAAR3P), TAAR5, TAAR6, TAAR8, TAAR9
  Trace amine-associated receptor:PEA = complex of PEA, Trace amine-associated receptor
Evidence (PubMed): 17218486, 11459929, 15718104, 11723224
Leads on, in another pathway, to: ADORA2B:Ade-Rib binds heterometric G-protein Gs (in ADORA2B mediated anti-inflammatory cytokines production); Liganded Gs-activating GPCRs bind inactive heterotrimeric Gs (in G alpha (s) signalling events)

Genes (sub-pathways included) (43): ADRA1A, ADRA1B, ADRA1D, ADRA2A, ADRA2B, ADRA2C, ADRB1, ADRB2, ADRB3, CHRM1, CHRM2, CHRM3, CHRM4, CHRM5, DRD1, DRD2, DRD3, DRD4, DRD5, GPR143, HRH1, HRH2, HRH3, HRH4, HTR1A, HTR1B, HTR1D, HTR1E, HTR1F, HTR2A, HTR2B, HTR2C, HTR4, HTR5A, HTR6, HTR7, TAAR1, TAAR2, TAAR3P, TAAR5, TAAR6, TAAR8, TAAR9